# SERTA domain-containing protein 3
KEGG ortholog K28480
Symbol: SERTAD3, RBT1

[Genes in model organisms]
Homo sapiens (human): SERTAD3
